Fatty acid synthase. Beta ketoacyl synthase domain (Fatty acid synthase, FASN, UniProt P49327)

Organism: Homo sapiens
EC: 2.3.1.85; 2.3.1.38; 2.3.1.39; 2.3.1.41; 1.1.1.100; 4.2.1.59; 1.3.1.39; 3.1.2.14

Reactions catalysed:
Malonic acid + Acetic acid => Acetoacetic acid
Acetoacetic acid => 3-Hydroxybutyric acid
Butyric acid + Malonic acid => 3-Oxohexanoic acid
3-Oxohexanoic acid => (R)-3-Hydroxyhexanoic acid
Caproic acid + Malonic acid => 3-Oxooctanoic acid
3-Oxooctanoic acid => (R)-3-Hydroxyoctanoic acid
Caprylic acid + Malonic acid => 3-Oxodecanoic acid
3-Oxodecanoic acid => (R)-3-Hydroxydecanoic acid
Capric acid + Malonic acid => 3-Oxododecanoic acid
3-Oxododecanoic acid => (R)-3-Hydroxydodecanoic acid
Dodecanoic acid + Malonic acid => 3-Oxotetradecanoic acid
3-Oxotetradecanoic acid => (R)-3-Hydroxy-tetradecanoic acid
Myristic acid + Malonic acid => 3-Oxohexadecanoic acid
3-Oxohexadecanoic acid => (R)-3-Hydroxy-hexadecanoic acid

Function:
Fatty acid synthetase catalyzes the formation of long-chain fatty acids from acetyl-CoA, malonyl-CoA and NADPH. This multifunctional protein has 7 catalytic activities and an acyl carrier protein.